MNXR206575: reaction in the MetaNetX namespace

Reaction: L-dehydroascorbic acid + 7-hydroxy-D4-neuroprostane + H2O = 7-hydroperoxy-H4-neuroprostane + 2 H(+) + L-ascorbate
Mass and charge balanced.
Compounds:
- L-dehydroascorbic acid (MNXM1108062; chebi:27956), C6H6O6, charge 0, SMILES O=C1O[C@H]([C@@H](O)CO)C(=O)C1=O
- 7-hydroxy-D4-neuroprostane (MNXM735291; chebi:174985), C22H32O5, charge 0, SMILES CC/C=C\C/C=C\CC1C(=O)CC(O)C1/C=C/C(O)C/C=C\CCC(=O)O
- H2O (WATER; mnx:WATER), H2O, charge 0, SMILES [H]O[H]
- 7-hydroperoxy-H4-neuroprostane (MNXM1560445; vmhM:CE6445), C22H31O6, charge -1, SMILES CC/C=C/CC=CC[C@H]1C2CC(OO2)[C@H]1C=C[C@H](C/C=C/CCC(=O)[O-])OO
- H(+) (MNXM1; mnx:PROTON), H, charge 1, SMILES [H+]
- L-ascorbate (MNXM727871; chebi:38290), C6H7O6, charge -1, SMILES O=C1O[C@H]([C@@H](O)CO)C([O-])=C1O

The same reaction in each source database:
- VMH RE2867C: h + L-ascorbate + 7-hydroperoxy-H4-neuroprostane => Water + dehydroascorbide(1-) + 7-hydroxy-D4-neuroprostane
